Relations of Homo sapiens SYTL1 in Comparative Toxicogenomics Database, through Pathway Commons
Pathway Commons computed the links between genes from records about chemicals. Many just mean that two genes share a chemical or a treatment in the cited papers.

SYTL1 has its expression controlled by TGFB1 [PMID 30165855].
SYTL1 is affected by 17beta-estradiol [PMID 22574217, 23557687, 30165855, 31614463]; Arsenic Trioxide [PMID 15894607]; N-Nitrosopyrrolidine [PMID 32234424]; O-methyleugenol [PMID 32234424]; aflatoxin B1 [PMID 19770486, 20106945, 21632981, 21641981, 22100608, 27153756 and 3 more]; all-trans-retinoic acid [PMID 15894607, 23724009]; antimycin A [PMID 33512557]; aristolochic acid A [PMID 33212167]; benzo[a]pyrene [PMID 19770486, 20106945, 21632981, 22316170, 26238291, 27901495 and 2 more]; benzo[a]pyrene diol epoxide I [PMID 26238291]; caffeine [PMID 35688186]; cisplatin [PMID 24280081, 27392435]; cyclosporin A [PMID 20106945, 25562108]; deguelin [PMID 33512557]; doxorubicin [PMID 30031762]; entinostat [PMID 27188386]; fenpyroximate [PMID 33512557]; methylarsonous acid [PMID 23487506]; paracetamol [PMID 22230336, 29067470, 33387578]; pentanal [PMID 26079696]; perfluorooctanoic acid [PMID 36326898]; prothioconazole [PMID 35048155]; quercetin [PMID 21632981]; sunitinib [PMID 31533062]; tebufenpyrad [PMID 33512557].
SYTL1 is affected by thifluzamide [PMID 33512557]; urethane [PMID 28818685]; valproic acid [PMID 29154799].